A KEGG ortholog group

[Pathways]
- Longevity regulating pathway - worm (map04212)
- Longevity regulating pathway - multiple species (map04213)

The ortholog described above: heat shock protein Hsp-16.1/Hsp-16.11
KEGG ortholog K19766
Symbol: HSP16.1

[Genes in model organisms]
- Caenorhabditis elegans (nematode): hsp-16.11, hsp-16.1

[References]
- Hong M et al. Differential hypoxia response of hsp-16 genes in the nematode. J Mol Biol 344:369-81 (2004) doi:10.1016/j.jmb.2004.09.077
